Relations of Homo sapiens (R)-S-adenosyl-L-methionine in HumanCyc, through Pathway Commons
These relations were computed from reaction records, so a cited paper may support only one of the underlying steps.

(R)-S-adenosyl-L-methionine is produced from S-adenosyl-L-methionine zwitterion.